Organism: Homo sapiens

Regulation collected from pathway and interaction resources:
1. AR (Androgen receptor) regulates transcription of [this gene product] [HTRIdb; PMID 20610535]
2. Binding partners, no direction known: HTT [HINT, HPRD, IntAct, Lit-BM-17; PMID 9700202, 17500595, 32814053, 23272104]; NAA15 [HINT, HuRI, IntAct; PMID 29754825, 32042062, 33961781, 32296183]; TXLNA [HuRI, IntAct; PMID 25416956, 32296183]

Intercellular roles and location: intracellular

Target: HYPK
Identifier: Q9NX55
Protein name: Huntingtin-interacting protein K